CPD-19788 (cpd36598) in ModelSEED biochemistry

formula C17H21O4R, charge 0; SMILES *C(=O)c1c(O)c(CC=C(C)C)c(O)c(CC=C(C)C)c1O

Synonyms: a 2-acyl-4,6-bisprenylphloroglucinol; a 2-acyl-4,6-diprenylphloroglucinol

MetaCyc CPD-19788; ChEBI 134346

Formed in:
- DMAPP + CPD-19787 <=> PPi + CPD-19788 (rxn46607)
Consumed in:
- DMAPP + CPD-19788 <=> PPi + BETA-ACIDS (rxn43378)
- O2 + Donor-H2 + CPD-19788 <=> H2O + Acceptor + ALPHA-ACIDS (rxn48200)